Targeting the Hedgehog pathway in cancer
Targeting the Hedgehog pathway in cancer. Sachin Gupta, et al. Ther Adv Med Oncol. 2010 Jul;2(4):237-250. PMC3126020

Different models of Hedgehog pathway signaling. (A) Type I ligand-independent cancers harbor inactivating mutations in Patched 1 protein (PTCH) or activating mutations in Smoothened (SMO) leading to constitutive activation of the Hedgehog (Hh) pathway even in the absence of the Hh ligand. (B) Type II ligand-dependent autocrine cancers both produce and respond to the Hh ligand leading to support tumor growth and survival. (C) Type III ligand-dependent paracrine cancers secrete the Hh ligand which is received by the stromal cells leading to pathway activation in the stroma. The stroma in turn feeds back various signals such as IGF, Wnt, VEGF to the tumor tissue leading to its growth or survival. (D) Type IIIb reverse paracrine tumors receive Hh secreted from the stroma leading to pathway activation in the tumor cells and upregulation of survival signals. (E) Cancer stem cells (CSCs): Hh signaling occurs only in the self-renewing CSCs, from the Hh ligand produced either by the CSCs or by the stroma. CSC will give rise to more Hh pathway dependent CSCs or possibly may differentiate into Hh-pathway negative tumor cells comprising the bulk of the tumor. Reprinted from: Scales, S.J. and de Sauvage, F.J. (2009) Mechanisms of Hedgehog pathway activation in cancer and implications for therapy. Trends Pharmacol Sci 30: 303–312, with permission from Elsevier.

Text mining of the figure suggests these Homo sapiens genes: WNT6, WNT4, BCL2, PTCH1, GLI1, SUFU, WNT2, WNT10B, WNT3A, WNT1, WNT8B, PGF, WNT7A, WNT5B, VEGFC, WNT8A, WNT5A, WNT7B, WNT9A, VEGFD, WNT9B, WNT16, WNT10A, WNT2B, WNT3, SMO, VEGFB, VEGFA, WNT11
